A compound

Properties
- Formula: C13H20N3O14P2R

Reactions
- Arachidonyl-CoA + this compound <=> CoA + CDP-diacylglycerol (R01798)

Classification
- Lipids > GP  Glycerophospholipids > GP13 CDP-Glycerols > GP1305 CDP-Monoacylglycerols

The compound described above: CDP-acylglycerol
KEGG compound C02255
Also called: 1-Acyl-sn-glycero-3-cytidine-5'-diphosphate

Cross-references
- PubChem: 5317
- ChEBI: 16371
- LIPIDMAPS: LMGP13050000
